parecoxib
organism not stated, Comparative Toxicogenomics Database, MeSH C409945

Parecoxib results in decreased activity of protein:
- PTGS2 (PMID 15102535)
